L-methionine biosynthesis via de novo pathway in Leptothrix cholodnii (strain ATCC 51168 / LMG 8142 / SP-6) (Leptothrix discophora (strain SP-6))

Class: Amino-acid biosynthesis

Sub-pathway: O-succinyl-L-homoserine from L-homoserine
Step 1 of 1: Homoserine O-succinyltransferase, gene metXS (Lcho_0321), UniProt B1XW69, EC 2.3.1.46
  L-homoserine + succinyl-CoA = O-succinyl-L-homoserine + CoA [RHEA:22008]
  Location: Cytoplasm
  Evidence for the pathway: by sequence model
